Pbx2 (MGI:MGI:1341793)
Organism: Mus musculus
Type: Gene Ontology causal activity model

Annotated activities:
- Pbx2 has chromatin binding; input Shh [direct assay: PMID 16672333]
- Pbx2 acts causally upstream of or within proximal/distal pattern formation (occurs in forelimb) [genetic interaction: PMID 16672333]
- Pbx2 acts causally upstream of or within positive regulation of transcription by RNA polymerase II (input Shh) [direct assay: PMID 16672333]
- Pbx2 acts causally upstream of or within proximal/distal pattern formation (occurs in hindlimb) [genetic interaction: PMID 16672333]
- Pbx2 acts causally upstream of or within embryonic limb morphogenesis [genetic interaction: PMID 16672333]
- Pbx2 has protein binding; input Pknox1 [physical interaction: PMID 10381567]
Other statements:
- Pbx2 (located in nucleus (part of telencephalon)) [direct assay: PMID 10842069]
- Pbx2 (located in nucleus) [direct assay: PMID 15087118]
- Pbx2 (part of transcription regulator complex) [direct assay: PMID 10381567]